hsa-miR-6726-3p
Mus musculus, miRTarBase

Content: experimentally tested microRNA to target interactions; genes are those of the organism named

Weak evidence from HITS-CLIP聽, PMID 24038734 (2):
Hmox1, Plcg2
